Data on one enzyme class from the literature (BRENDA) (part 2 of 9)
Reaction: ATP + H2O + phospholipid [side 1] = ADP + phosphate + phospholipid [side 2]

Reaction and mechanism:
- ATP + H2O + phospholipid [side 1] = ADP + phosphate + phospholipid [side 2] (P-type ATPase); Homo sapiens, Bos taurus [Beleznay 1997, Ding 2000]
- ATP + H2O + phospholipid [side 1] = ADP + phosphate + phospholipid [side 2] (The Cdc50p/Lem3p family comprises a set of subunits specific to phospholipid-translocating P-type ATPases. Cdc50p physically associates with Drs2p. Cds50p forms a complex with Drs2p, whereas Lem3p forms a complex with Dnf1p in vivo. The Cdc50p-Drs2p complex possesses aminophospholipid translocase activity, which translocates aminophospholipids more efficiently than phosphatidylcholine.); Saccharomyces cerevisiae [Saito 2004]

Natural substrates and products:
- ATP8B3 may play a role in acrosome development and/or in sperm function during fertilization; Mus musculus [Gong 2009]
- Atp8a2 flipps fluorescent-labeled phosphatidylserine from the inner leaflet of liposomes, equivalent to the exocytoplasmic leaflet of cell membranes, to the outer leaflet, equivalent to cytoplasmic leaflet, in an ATP-dependent manner; Mus musculus, Homo sapiens, Bos taurus [Coleman 2009]
- MurJ is required for peptidoglycan biogenesis in Eschrichia coli; Escherichia coli [Ruiz 2008]
- PLSCR1 acts as signaling molecule and is involved in redistribution of plasma membrane phospholipids triggered by increased cytosolic Ca2+. The enzyme plays a role in apoptosis, lipid metabolism, and thrombosis, and is involved in the Scott syndrome, detailed overview; Homo sapiens, Mus musculus [Sahu 2007]
- PLSCR1 is involved in phosphatidylserine externalization across the plasma membrane, the recombinant PLSCR1 stimulates the decatenation activity of DNA topoisomerase II isozyme alpha, overview; Homo sapiens [Wyles 2007]
- Tat-1 binds specifically NUM-1A, which regulates endocytic recycling in Caenorhabditis elegans; Caenorhabditis elegans [Nilsson 2011]
- The enzyme is essential for inward translocation of NBD-labeled phosphatidylethanolamine, phosphatidylserine and phosphatidylcholine across the plasmamembrane.; Saccharomyces cerevisiae [Pomorski 2003]
- The enzyme plays a role in apoptosis, lipid metabolism, and thrombosis, and is involved in the Scott syndrome, detailed overview; Mus musculus [Sahu 2007]
- aminophospholipid translocase returns externalized phosphatidylserine to the inner membrane; Homo sapiens [Barber 2009]
- endocytic recycling in yeast is regulated by putative phospholipid translocases and the Ypt31p/32p-Rcy1p pathway, overview. The homologous proteins Cdc50p, Lem3p, and Crf1p are potential noncatalytic subunits of Drs2p, Dnf1p and Dnf2p, and Dnf3p, respectively, these putative heteromeric PLTs share an essential function for cell growth, overview; Saccharomyces cerevisiae [Furuta 2007]
- functional co-dependence between Drs2p and the AP-1 clathrin adaptor in protein sorting at the trans-Golgi network and early endosomes of Saccharomyces cerevisiae, Drs2p and AP-1 operate in the same pathway and that AP-1 requires Drs2p for function, Drs2p physically interacts with AP-1, overview; Saccharomyces cerevisiae [Liu 2008b]
- glycoprotein IIb/IIIa blockade inhibits platelet aminophospholipid exposure by potentiating translocase and attenuating scramblase activity, regulation and physiological effects, overview; Homo sapiens [Razmara 2007]
- isozyme Drs2p interacts with the guanine nucleotide exchange factor Gea2p involved in activation of ADP-ribosylation factors; Saccharomyces cerevisiae [Poulsen 2008]
- isozyme Neo1p interacts with the guanine nucleotide exchange factor Ysl2p/Mon2p and the Arf Arl1p, and cooperation between these three proteins is important for recruitment of clathrin adaptors; Saccharomyces cerevisiae [Poulsen 2008]
- loss of P4 ATPases Drs2p and Dnf3p disrupts aminophospholipid transport and asymmetry in yeast post-Golgi secretory vesicles, overview; Saccharomyces cerevisiae, Saccharomyces cerevisiae EHY227 [Alder-Baerens 2006]
- phospholipid scramblase 3 is involved in the regulation of tumor necrosis factor-alpha-induced apoptosis, overexpression of PLS3 enhances, whereas downregulation of PLS3 delays, TNF-R-induced apoptosis and targeting of tBid to mitochondria, as well as overexpression increases and downregulation decreases the percentage of cardiolipin on the mitochondrial surface and tBid binding capacity, overview. PLS3 is an important downstream effector of Bcl-2 and tBid in apoptosis,PLS3 regulation, overview; Homo sapiens [Liu 2008a]
- phospholipids are synthesized on the inner leaflet of the cytoplasmic membrane in bacteria and must translocate to the outer leaflet to propagate a bilayer, transbilayer movement of phospholipids has been shown to be fast and independent of metabolic energy, and it is facilitated by membrane flippases, transport across protein-free membranes is negligible; Bacillus subtilis, Bacillus subtilis 1E51 [Hrafnsdottir 2000]
- the Lem3p-Dnf1p complex can substitute for the Cdc50p-Drs2p complex, its redundant partner in the endosomal/trans-Golgi network compartments; Saccharomyces cerevisiae [Noji 2006]
- the enzyme SCRM-1 catalyzes the externalization of phosphatidylserine to the cell surface across the plasma membrane bilayer, which is a conserved event in apoptosis and plays an important role in promoting the clearance of apoptotic cells by phagocytosis, overview; Caenorhabditis elegans [Zuellig 2007]
- the enzyme SCRM-1 catalyzes the externalization of phosphatidylserine to the cell surface from the inner leaflet of the plasma membrane, nitrosative stress inhibits the aminophospholipid translocase resulting in phosphatidylserine externalization and macrophage engulfment, involved in inflammation, reversible by DTT, overview, macrophages can directly participate in apoptotic cell clearance by S-nitrosylation/oxidation and inhibition of APLT causing PS externalization, reversible by DTT; Homo sapiens [Tyurina 2007]
- the enzyme SCRM-1 catalyzes the externalization of phosphatidylserine to the cell surface of apoptotic germ cells, a conserved event in worms, after activation by WAH-1, a mitochondrially released apoptotic factor, overview; Caenorhabditis elegans [Wang 2007]
- the enzyme SCRM-1 catalyzes the externalization of phosphatidylserine to the cell surface. Activated platelets express a procoagulant surface when the asymmetric distribution of membrane phospholipids is scrambled, leading to phosphatidylserine exposure. Phosphatidylserine expression, associated with apoptosis in nucleated cells, is reversed by APLT activity. Persistence of procoagulant surface expression is due to reduced APLT activity, regulation, overview; Homo sapiens [Leung 2007]
- the enzyme is a P-type ATPase involved in regulation of the lipid asymmetry of the cell membrane; Homo sapiens, Bos taurus, Leishmania infantum [Devaux 2006]
- the enzyme is a P-type ATPase involved in regulation of the lipid asymmetry of the cell membrane, especially Neo1p is important, Drs2p is involved in vesicle formation in the Golgi and thus influences the plasma membrane distribution of aminophospholipids despite its localization the Golgi membrane, mechanism; Saccharomyces cerevisiae [Devaux 2006]
- the enzyme is a key enzyme of membrane biogenesis performing transbilayer flipping of glycerophospholipids in the endoplasmic reticulum, this flipping is an ATP-independent, bidirectional process; Rattus norvegicus [Chang 2004]
- the enzyme is a key enzyme of membrane biogenesis performing transbilayer flipping of glycerophospholipids, e.g. in the endoplasmic reticulum, flipping is an ATP-independent, bidirectional process; Rattus norvegicus [Vishwakarma 2005]
- the enzyme is directly involved in miltefosine uptake in eukaryotic cells; Leishmania donovani [Perez-Victoria 2003]
- the enzyme is responsible for maintainance of the asymmetric phospholipid distribution in plasma membranes in apoptotic cells, redistribution of plasma membrane phospholipids is triggered by increased cytosolic Ca2+. The enzyme plays a role in apoptosis, lipid metabolism, and thrombosis, and is involved in the Scott syndrome, detailed overview; Caenorhabditis elegans, Homo sapiens [Sahu 2007]
- the enzyme is responsible for maintainance of the asymmetric phospholipid distribution in plasma membranes in apoptotic cells. It plays a role in apoptosis, lipid metabolism, and thrombosis, and is involved in the Scott syndrome, detailed overview. PLSCR3 is involved in regulation of de novo biosynthesis and resynthesis of cardiolipin in mitochondria transporting the lipid from the inner membrane to the outer mitochondrial membrane, phosphorylated PLSCR3 facilitates mitochondrial targeting of t-Bid that is an essential requirement in caspase-8 mediated apoptosis; Homo sapiens [Sahu 2007]
- the lipid flippase activity of enzyme is associated with its drug transport function; Mesocricetus auratus [Romsicki 2001]
- the membrane lipid bilayer asymmetry is maintained by the enzyme; Meriones unguiculatus [Castegna 2004]
- ATP + H2O + aminophospholipid[side 1] -> ADP + phosphate + aminophospholipid[side 2]; Saccharomyces cerevisiae [Takatsu 2015]
- ATP + H2O + glycerophospholipid[side 1] -> ADP + phosphate + glycerophospholipid[side 2]; Saccharomyces cerevisiae [Roland 2016b]
- ATP + H2O + miltefosine/in -> ADP + phosphate + miltefosine/out (LdMT and LdRos3 form part of the same translocation machinery that determines flippase activity and miltefosine sensitivity in Leishmania); Leishmania donovani [Perez-Victoria 2006]
- ATP + H2O + phosphatidylcholine[side 1] -> ADP + phosphate + phosphatidylcholine[side 2]; Homo sapiens [Takada 2018]
- ATP + H2O + phosphatidylethanolamine/in -> ADP + phosphate + phosphatidylethanolamine/out; Bos taurus [Coleman 2009]
- ATP + H2O + phosphatidylethanolamine/in -> ADP + phosphate + phosphatidylethanolamine/out (selective ATP-dependent transport/flip of phosphatidylethanolamine from the outer to the inner monolayer of the cell membrane and post-Golgi secretory vesicles to maintain lipid asymmetry); Saccharomyces cerevisiae, Saccharomyces cerevisiae EHY227 [Alder-Baerens 2006]
- ATP + H2O + phosphatidylethanolamine/out -> ADP + phosphate + phosphatidylethanolamine/in (low activity, transport from the outer to the inner leaflet of the plasma membrane, the activity is regulated by Fas-, caspase 8-, and caspase 3-dependent signaling in erythrocytes with differences in old and young red blood cells, overview); Homo sapiens [Camberg 2005]
- ATP + H2O + phosphatidylethanolamine/out -> ADP + phosphate + phosphatidylethanolamine/in (transport from the exoplasmic to the cytosolic leaflet of the plasma membrane); Homo sapiens, Saccharomyces cerevisiae, Bos taurus, Leishmania infantum [Devaux 2006]
- ATP + H2O + phosphatidylethanolamine/out -> ADP + phosphate + phosphatidylethanolamine/in (transport from the luminal leaflet of the membrane to the cytosolic leaflet); Saccharomyces cerevisiae [Natarajan 2004]
- ATP + H2O + phosphatidylethanolamine[side 1] -> ADP + phosphate + phosphatidylethanolamine[side 2]; Homo sapiens [Takatsu 2017]
- ATP + H2O + phosphatidylserine/in -> ADP + phosphate + phosphatidylserine/out; Bos taurus [Coleman 2009]
- ATP + H2O + phosphatidylserine/in -> ADP + phosphate + phosphatidylserine/out (ABCB4 mediates the efflux of phospholipids into the canalicular lumen in the presence of bile salts, and plays a crucial role in bile formation and lipid homeostasis); Homo sapiens [Morita 2007]
- ATP + H2O + phosphatidylserine/in -> ADP + phosphate + phosphatidylserine/out (leading to reversible exposure on in the outer plasma membrane leaflet on the cell surface of cardiomyocytes by a flip-flop mechanism); Rattus norvegicus [Krijnen 2010]
- ATP + H2O + phosphatidylserine/in -> ADP + phosphate + phosphatidylserine/out (selective ATP-dependent transport of phosphatidylserine from the outer to the inner monolayer of the cell membrane to maintain lipid asymmetry in the plasma membrane and secretory vesicles); Mus musculus [Paterson 2006]
- ATP + H2O + phosphatidylserine/in -> ADP + phosphate + phosphatidylserine/out (selective ATP-dependent transport of phosphatidylserine from the outer to the inner monolayer of the cell membrane, exposure of PS on the surface of cells serves as a binding site for haemostatic factors, triggers cell-cell interaction and recognition by macrophages and phospholipases. Exposure of PS on the red cell surface plays a significant role in sickle cell pathology); Mus musculus [Soupene 2006]
- ATP + H2O + phosphatidylserine/in -> ADP + phosphate + phosphatidylserine/out (selective ATP-dependent transport of phosphatidylserine from the outer to the inner monolayer of the membrane); Homo sapiens [Razmara 2007]
- ATP + H2O + phosphatidylserine/in -> ADP + phosphate + phosphatidylserine/out (selective ATP-dependent transport of phosphatidylserine from the outer to the inner monolayer of the plasma membrane of erythrocytes to maintainthe lipid asymmetry, overview); Homo sapiens [Smriti 2007]
- ATP + H2O + phosphatidylserine/in -> ADP + phosphate + phosphatidylserine/out (selective ATP-dependent transport of phosphatidylserine from the outer to the inner monolayer of the plasma membrane, proteins are pivotal factors in the trafficking of ATP8B1 to the plasma membrane and thus may be essential determinants of ATP8B1-related disease); Homo sapiens [Regev 2007]
- ATP + H2O + phosphatidylserine/in -> ADP + phosphate + phosphatidylserine/out (selective ATP-dependent transport/flip of phosphatidylserine from the outer to the inner monolayer of the cell membrane and post-Golgi secretory vesicles to maintain lipid asymmetry); Saccharomyces cerevisiae, Saccharomyces cerevisiae EHY227 [Alder-Baerens 2006]
- ATP + H2O + phosphatidylserine/out -> ADP + phosphate + phosphatidylserine/in (flippase activity: transport from the outer to the inner leaflet of the plasma membrane); Homo sapiens [Verhoeven 2006]
- ATP + H2O + phosphatidylserine/out -> ADP + phosphate + phosphatidylserine/in (transport from the exoplasmic to the cytosolic leaflet of the plasma membrane); Homo sapiens, Saccharomyces cerevisiae, Bos taurus, Leishmania infantum [Devaux 2006]
- ATP + H2O + phosphatidylserine/out -> ADP + phosphate + phosphatidylserine/in (transport from the external leaflet of the membrane to the inner leaflet, the enzyme controls the level of phosphatidylserine exposed to the platelet surface antagonizing to the scramblase activity, overview); Homo sapiens [Wolfs 2005]
- ATP + H2O + phosphatidylserine/out -> ADP + phosphate + phosphatidylserine/in (transport from the luminal leaflet of the membrane to the cytosolic leaflet); Saccharomyces cerevisiae [Natarajan 2004]
- ATP + H2O + phosphatidylserine/out -> ADP + phosphate + phosphatidylserine/in (transport from the outer to the inner leaflet of the plasma membrane, the activity is regulated by Fas-, caspase 8-, and caspase 3-dependent signaling in erythrocytes with differences in old and young red blood cells, overview); Homo sapiens [Camberg 2005]
- ATP + H2O + phosphatidylserine[side 1] -> ADP + phosphate + phosphatidylserine[side 2]; Homo sapiens, Bos taurus [Tanaka 2016, Chalat 2017, Takatsu 2017, Zachowski 1989]
- ATP + H2O + phosphoethanolamine/in -> ADP + phosphate + phosphoethanolamine/out (low activity); Homo sapiens [Smriti 2007]
- ATP + H2O + phospholipid/in -> ADP + phosphate + phospholipid/out; Saccharomyces cerevisiae, Mus musculus, Homo sapiens [Alder-Baerens 2006, Coleman 2009]
- ATP + H2O + phospholipid/in -> ADP + phosphate + phospholipid/out (Dnf1p and Dnf2p are necessary for the internalization phospholipids across the plasma membrane of Saccharomyces cerevisiae, overview. ATP hydrolysis is not sufficient for phospholipid flip in the absence of the proton electrochemical gradient across the plasma membrane, the proton electrochemical gradient is required for phospholipid flip across the plasma membrane of yeast); Saccharomyces cerevisiae, Saccharomyces cerevisiae LMY65 [Stevens 2007]
- ATP + H2O + phospholipid/in -> ADP + phosphate + phospholipid/out (LdMT Is required but not sufficient for the inward-directed translocation activity of phospholipids and miltefosine across the plasma membrane, LdRos3 is additionally required); Leishmania donovani [Perez-Victoria 2006]
- ATP + H2O + phospholipid/in -> ADP + phosphate + phospholipid/out (P4-ATPases Drs2p and Dnf1p cycle between the exocytic and endocytic pathways, and maintain a steady-state localization to internal organelles requiring endocytosis signals, Drs2p is an essential endocytic cargo in cells compromised for Ub-dependent endocytosis); Saccharomyces cerevisiae [Liu 2007]
- ATP + H2O + phospholipid/in -> ADP + phosphate + phospholipid/out (phospholipid translocases are involved in the generation of phospholipid asymmetry in membrane bilayers); Saccharomyces cerevisiae [Furuta 2007]
- ATP + H2O + phospholipid/in -> ADP + phosphate + phospholipid/out (the enzyme is involved in protein trafficking, Drs2p acts in complex with the allelic CDC50 protein in ATP-dependent phosphatidylserine translocation playing a role in restricting the substrate to the cytosolic leaflet of the Golgi and the plasma membrane, overview); Saccharomyces cerevisiae, Saccharomyces cerevisiae CCY 2811 [Chen 2006]
- ATP + H2O + phospholipid/in => ADP + phosphate + phospholipid/out (transbilayer movement of phospholipids in an unidirectional fashion in biological membranes is mediated by energy-dependent and energy-independent flippases); Saccharomyces cerevisiae, Saccharomyces cerevisiae sec61 [Papadopulos 2007]
- ATP + H2O + phospholipid[side 1] -> ADP + phosphate + phospholipid[side 2]; Saccharomyces cerevisiae, Arabidopsis thaliana, Saccharomyces cerevisiae YEF473, Mus musculus, Homo sapiens [Roland 2016a, Botella 2016, Yamagami 2015, Wang 2018, Zachowski 1989]
- ATP + H2O -> ADP + phosphate; Bos taurus [Daleke 2000]
- ATP + H2O -> ADP + phosphate (down-regulation of the aminophospholipid translocase activity is an early step in the programmed cell death in lymphocytes, a step that contributes to the appearance of phosphatidylserine on the cell surface as a recognition signal for phagocytosis); Bos taurus [Tang 1996]
- ATP + H2O -> ADP + phosphate (phosphatidylserine is essential for the dephosphorylation of the phosphoenzyme intermediate. Without phosphatidylserine, ATPase II accumulates as phosphoenzyme in the presence of ATP, resulting in the interruption of its catalytic cycle); Bos taurus [Ding 2000]
- ATP + H2O -> ADP + phosphate (role in aminophospholipid transport); Homo sapiens [Daleke 2000]
- ATP + H2O -> ADP + phosphate (role of the enzyme in the control of erythrocyte shape, possibly through association with the ATP-dependent translocation of phosphatidylserine and phosphatidylethanolamine from the outer to the inner leaflet of the bilayer); Homo sapiens [Auland 1994a]
- ATP + H2O -> ADP + phosphate (selectively pumps the aminophospholipids phospatidylserine and phosphatidylethanolamine from the outer to the inner monolayer of eukaryotic cells and is predominantly responsible for the asymmetric phospholipid distribution of the plasma membrane); Cavia porcellus, Homo sapiens, Rattus norvegicus, Sus scrofa, Bos taurus [Devaux 1990]
- ATP + H2O -> ADP + phosphate (the enzyme is responsible for the inward transport of phosphatidylserine and phosphatidylethanolamine within the erythrocyte membrane); Homo sapiens [Auland 1994b]
- ATP + H2O -> ADP + phosphate (the enzyme plays an important role in the maintenance of membrane phospholipid asymmetry, observed in plasma membrane and membranes of certain cellular organelles); Bos taurus [Ding 2000]
- ATP + H2O -> ADP + phosphate (the initial maintenance of phospholipid asymmetry in diamide-treated erythrocytes can be solely ascribed to the action of the ATP-dependent aminophospholipid translocase); Homo sapiens [Middelkoop 1989]
- ATP + phospholipid/out -> ADP + phosphate + phospholipid/in; Bacillus subtilis, Bacillus subtilis 1E51 [Hrafnsdottir 2000]
- ATP + phospholipid/out -> ADP + phosphate + phospholipid/in (the enzyme is essential for ATP-independent externalization of long-chain phospholipids from hepatocytes and secretion to the bile across the canalicular plasma membrane); Rattus norvegicus [Fuchs 1997]
- phosphatidylcholine/out -> phosphatidylcholine/in; Homo sapiens [Verhoeven 2006]
- phosphatidylserine/in -> phosphatidylserine/out; Homo sapiens [Verhoeven 2006]
- phosphatidylserine/out <=> phosphatidylserine/in (bidirectional transport, the enzyme controls the level of phosphatidylserine exposed to the platelet surface antagonizing to the aminophospholipid translocase activity, overview); Homo sapiens [Wolfs 2005]
- phospholipid/in -> phospholipid/out; Rattus norvegicus [Chang 2004]
- phospholipid/in <=> phospholipid/out (unspecific bidirectional transmembrane transport of phospholipids); Homo sapiens, Rattus norvegicus [Devaux 2006]
- phospholipid/in => phospholipid/out (transbilayer movement of phospholipids in an unidirectional fashion in biological membranes is mediated by energy-dependent and energy-independent flippases); Saccharomyces cerevisiae, Saccharomyces cerevisiae sec61 [Papadopulos 2007]

Enzyme: EC 7.6.2.1: P-type phospholipid transporter.

References:
[Beleznay 1997] Beleznay, Z.; Zachowski, A.; Devaux, P.F.; Ott, P. Characterization of the correlation between ATP-dependent aminophospholipid translocation and Mg2+-ATPase activity in red blood cell membranes (1997), Eur. J. Biochem., 243, 58-65.
[Daleke 2000] Daleke, D.L.; Lyles, J.V. Identification and purification of aminophospholipid flippases (2000), Biochim. Biophys. Acta, 1486, 108-127.
[Devaux 1990] Devaux, P.F.; Zachowski, A.; Morrot, G.; Cribier, S.; Fellmann, P.; Geldwerth, D.; Bitbol, M.; Herve, P. Control of the transmembrane phospholipid distribution in eukaryotic cells by aminophospholipid translocase (1990), Biotechnol. Appl. Biochem., 12, 517-522.
[Auland 1994a] Auland, M.E.; Morris, M.B.; Roufogalis, B.D. Separation and characterization of two Mg2+-ATpase activities from human erythrocyte membrane (1994), Arch. Biochem. Biophys., 312, 272-277.
[Auland 1994b] Auland, M.E.; Roufogalis, B.D.; Devaux, P.F.; Zachowski, A. Reconstitution of ATP-dependent aminophospholipid translocation in proteoliposomes (1994), Proc. Natl. Acad. Sci. USA, 91, 10938-10942.
[Tang 1996] Tang, X.; Halleck, M.S.; Schlegel, R.A.; Williamson, P. A subfamily of P-type ATPase with aminophospholipid transporting activity (1996), Science, 272, 1495-1497.
[Ding 2000] Ding, J.; Wu, Z.; Crider, B.P.; Ma, Y.; LI, X.; Slaughter, C.; Gong, L.; Xie, X.S. Identification and functional expression of four isoforms of ATPase II, the putative aminophospholipid translocase (2000), J. Biol. Chem., 275, 23378-13386.
[Middelkoop 1989] Middelkoop, E.; van der Hoek, E.E.; Bevers, E.M.; Comfurius, P.; Slotboom, A.J.; op den Kamp, J.A.F.; Lubin, B.H.; Zwaal, R.F.A.; Roelofsen, B. Involvement of ATP-dependent aminophospholipid translocation in maintaining phospholipid asymmetry in diamide-treated human erythrocytes (1989), Biochim. Biophys. Acta, 981, 151-160.
[Romsicki 2001] Romsicki, Y.; Sharom, F.J. Phospholipid flippase activity of the reconstituted P-glycoprotein multidrug transporter (2001), Biochemistry, 40, 6937-6947.
[Castegna 2004] Castegna, A.; Lauderback, C.M.; Mohmmad-Abdul, H.; Butterfield, D.A. Modulation of phospholipid asymmetry in synaptosomal membranes by the lipid peroxidation products, 4-hydroxynonenal and acrolein: implications for Alzheimer's disease (2004), Brain Res., 1004, 193-197.
[Perez-Victoria 2003] Perez-Victoria, F.J.; Gamarro, F.; Ouellette, M.; Castanys, S. Functional cloning of the miltefosine transporter: A novel P-type phospholipid translocase from Leishmania involved in drug resistance (2003), J. Biol. Chem., 278, 49965-49971.
[Pomorski 2003] Pomorski, T.; Lombardi, R.; Riezman, H.; Devaux, P.F.; van Meer, G.; Holthuis, J.C.M. Drs2p-related P-type ATPases Dnf1p and Dnf2p are required for phospholipid translocation across the yeast plasma membrane and serve a role in endocytosis (2003), Mol. Biol. Cell, 14, 1240-1254.
[Saito 2004] Saito, K.; Fujimura-Kamada, K.; Furuta, N.; Kato, U.; Umeda, M.; Tanaka, K. Cdc50p, a protein required for polarized growth, associates with the Drs2p P-type ATPase implicated in phospholipid translocation in Saccharomyces cerevisiae (2004), Mol. Biol. Cell, 15, 3418-3432.
[Fuchs 1997] Fuchs, M.; Carey, M.C.; Cohen, D.E. Evidence for an ATP-independent long-chain phosphatidylcholine translocator in hepatocyte membranes (1997), Am. J. Physiol. Gastrointest. Liver Physiol., 273, 1312-1319.
[Noji 2006] Noji, T.; Yamamoto, T.; Saito, K.; Fujimura-Kamada, K.; Kondo, S.; Tanaka, K. Mutational analysis of the Lem3p-Dnf1p putative phospholipid-translocating P-type ATPase reveals novel regulatory roles for Lem3p and a carboxyl-terminal region of Dnf1p independent of the phospholipid-translocating activity of Dnf1p in yeast (2006), Biochem. Biophys. Res. Commun., 344, 323-331.
[Chang 2004] Chang, Q.L.; Gummadi, S.N.; Menon, A.K. Chemical modification identifies two populations of glycerophospholipid flippase in rat liver ER (2004), Biochemistry, 43, 10710-10718.
[Wolfs 2005] Wolfs, J.L.; Comfurius, P.; Rasmussen, J.T.; Keuren, J.F.; Lindhout, T.; Zwaal, R.F.; Bevers, E.M. Activated scramblase and inhibited aminophospholipid translocase cause phosphatidylserine exposure in a distinct platelet fraction (2005), Cell. Mol. Life Sci., 62, 1514-1525.
[Devaux 2006] Devaux, P.F.; Lopez-MOntero, I.; Bryde, S. Proteins involved in lipid translocation in eukaryotic cells (2006), Chem. Phys. Lipids, 141, 119-132.
[Hrafnsdottir 2000] Hrafnsdottir, S.; Menon, A.K. Reconstitution and partial characterization of phospholipid flippase activity from detergent extracts of the Bacillus subtilis cell membrane (2000), J. Bacteriol., 182, 4198-4206.
[Camberg 2005] Camberg, J.L.; Sandkvist, M. Molecular analysis of the Vibrio cholerae type II secretion ATPase EpsE (2005), J. Bacteriol., 187, 249-256.
[Vishwakarma 2005] Vishwakarma, R.A.; Vehring, S.; Mehta, A.; Sinha, A.; Pomorski, T.; Herrmann, A.; Menon, A.K. New fluorescent probes reveal that flippase-mediated flip-flop of phosphatidylinositol across the endoplasmic reticulum membrane does not depend on the stereochemistry of the lipid (2005), Org. Biomol. Chem., 3, 1275-1283.
[Natarajan 2004] Natarajan, P.; Wang, J.; Hua, Z.; Graham, T.R. Drs2p-coupled aminophospholipid translocase activity in yeast Golgi membranes and relationship to in vivo function (2004), Proc. Natl. Acad. Sci. USA, 101, 10614-10619.
[Verhoeven 2006] Verhoeven, A.J.; Hilarius, P.M.; Dekkers, D.W.; Lagerberg, J.W.; de Korte, D. Prolonged storage of red blood cells affects aminophospholipid translocase activity (2006), Vox Sang., 91, 244-251.
[Sahu 2007] Sahu, S.K.; Gummadi, S.N.; Manoj, N.; Aradhyam, G.K. Phospholipid scramblases: an overview (2007), Arch. Biochem. Biophys., 462, 103-114.
[Paterson 2006] Paterson, J.K.; Renkema, K.; Burden, L.; Halleck, M.S.; Schlegel, R.A.; Williamson, P.; Daleke, D.L. Lipid specific activation of the murine P4-ATPase Atp8a1 (ATPase II) (2006), Biochemistry, 45, 5367-5376.
[Smriti 2007] Smriti, T.; Nemergut, E.C.; Daleke, D.L. ATP-dependent transport of phosphatidylserine analogues in human erythrocytes (2007), Biochemistry, 46, 2249-2259.
[Liu 2008a] Liu, J.; Epand, R.F.; Durrant, D.; Grossman, D.; Chi, N.W.; Epand, R.M.; Lee, R.M. Role of phospholipid scramblase 3 in the regulation of tumor necrosis factor-alpha-induced apoptosis (2008), Biochemistry, 47, 4518-4529.
[Soupene 2006] Soupene, E.; Kuypers, F.A. Identification of an erythroid ATP-dependent aminophospholipid transporter (2006), Br. J. Haematol., 133, 436-438.
[Razmara 2007] Razmara, M.; Hu, H.; Masquelier, M.; Li, N. Glycoprotein IIb/IIIa blockade inhibits platelet aminophospholipid exposure by potentiating translocase and attenuating scramblase activity (2007), Cell. Mol. Life Sci., 64, 999-1008.
[Zuellig 2007] Zuellig, S.; Neukomm, L.J.; Jovanovic, M.; Charette, S.J.; Lyssenko, N.N.; Halleck, M.S.; Reutelingsperger, C.P.; Schlegel, R.A.; Hengartner, M.O. Aminophospholipid translocase TAT-1 promotes phosphatidylserine exposure during C. elegans apoptosis (2007), Curr. Biol., 17, 994-999.
[Regev 2007] Regev, R.; Katzir, H.; Yeheskely-Hayon, D.; Eytan, G.D. Modulation of P-glycoprotein-mediated multidrug resistance by acceleration of passive drug permeation across the plasma membrane (2007), FEBS J., 274, 6204-6214.
[Morita 2007] Morita, S.Y.; Kobayashi, A.; Takanezawa, Y.; Kioka, N.; Handa, T.; Arai, H.; Matsuo, M.; Ueda, K. Bile salt-dependent efflux of cellular phospholipids mediated by ATP binding cassette protein B4 (2007), Hepatology, 46, 188-199.
[Perez-Victoria 2006] Perez-Victoria, F.J.; Sanchez-Canete, M.P.; Castanys, S.; Gamarro, F. Phospholipid translocation and miltefosine potency require both L. donovani miltefosine transporter and the new protein LdRos3 in Leishmania parasites (2006), J. Biol. Chem., 281, 23766-23775.
[Papadopulos 2007] Papadopulos, A.; Vehring, S.; Lopez-Montero, I.; Kutschenko, L.; Stoeckl, M.; Devaux, P.F.; Kozlov, M.; Pomorski, T.; Herrmann, A. Flippase activity detected with unlabeled lipids by shape changes of giant unilamellar vesicles (2007), J. Biol. Chem., 282, 15559-15568.
[Stevens 2007] Stevens, H.C.; Nichols, J.W. The proton electrochemical gradient across the plasma membrane of yeast is necessary for phospholipid flip (2007), J. Biol. Chem., 282, 17563-17567.
[Tyurina 2007] Tyurina, Y.Y.; Basova, L.V.; Konduru, N.V.; Tyurin, V.A.; Potapovich, A.I.; Cai, P.; Bayir, H.; Stoyanovsky, D.; Pitt, B.R.; Shvedova, A.A.; Fadeel, B.; Kagan, V.E. Nitrosative stress inhibits the aminophospholipid translocase resulting in phosphatidylserine externalization and macrophage engulfment: implications for the resolution of inflammation (2007), J. Biol. Chem., 282, 8498-8509.
[Leung 2007] Leung, R.; Gwozdz, A.M.; Wang, H.; Bang, K.W.; Packham, M.A.; Freedman, J.; Rand, M.L. Persistence of procoagulant surface expression on activated human platelets: involvement of apoptosis and aminophospholipid translocase activity (2007), J. Thromb. Haemost., 5, 560-570.
[Alder-Baerens 2006] Alder-Baerens, N.; Lisman, Q.; Luong, L.; Pomorski, T.; Holthuis, J.C. Loss of P4 ATPases Drs2p and Dnf3p disrupts aminophospholipid transport and asymmetry in yeast post-Golgi secretory vesicles (2006), Mol. Biol. Cell, 17, 1632-1642.
[Furuta 2007] Furuta, N.; Fujimura-Kamada, K.; Saito, K.; Yamamoto, T.; Tanaka, K. Endocytic recycling in yeast is regulated by putative phospholipid translocases and the Ypt31p/32p-Rcy1p pathway (2007), Mol. Biol. Cell, 18, 295-312.
[Liu 2007] Liu, K.; Hua, Z.; Nepute, J.A.; Graham, T.R. Yeast P4-ATPases Drs2p and Dnf1p are essential cargos of the NPFXD/Sla1p endocytic pathway (2007), Mol. Biol. Cell, 18, 487-500.
[Liu 2008b] Liu, K.; Surendhran, K.; Nothwehr, S.F.; Graham, T.R. P4-ATPase requirement for AP-1/clathrin function in protein transport from the trans-Golgi network and early endosomes (2008), Mol. Biol. Cell, 19, 3525-3535.
[Wang 2007] Wang, X.; Wang, J.; Gengyo-Ando, K.; Gu, L.; Sun, C.L.; Yang, C.; Shi, Y.; Kobayashi, T.; Shi, Y.; Mitani, S.; Xie, X.S.; Xue, D. C. elegans mitochondrial factor WAH-1 promotes phosphatidylserine externalization in apoptotic cells through phospholipid scramblase SCRM-1 (2007), Nat. Cell Biol., 9, 541-549.
[Wyles 2007] Wyles, J.P.; Wu, Z.; Mirski, S.E.; Cole, S.P. Nuclear interactions of topoisomerase II alpha and beta with phospholipid scramblase 1 (2007), Nucleic Acids Res., 35, 4076-4085.
[Chen 2006] Chen, S.; Wang, J.; Muthusamy, B.; Liu, K.; Zare, S.; Andersen, R.J.; Graham, T.R. Roles for the Drs2p-Cdc50p complex in protein transport and phosphatidylserine asymmetry of the yeast plasma membrane (2006), Traffic, 7, 1503-1517.
[Poulsen 2008] Poulsen, L.R.; Lopez-Marques, R.L.; Palmgren, M.G. Flippases: still more questions than answers (2008), Cell. Mol. Life Sci., 65, 3119-3125.
[Ruiz 2008] Ruiz, N. Bioinformatics identification of MurJ (MviN) as the peptidoglycan lipid II flippase in Escherichia coli (2008), Proc. Natl. Acad. Sci. USA, 105, 15553-15557.
[Gong 2009] Gong, E.Y.; Park, E.; Lee, H.J.; Lee, K. Expression of Atp8b3 in murine testis and its characterization as a testis specific P-type ATPase (2009), Reproduction, 137, 345-351.
[Barber 2009] Barber, L.A.; Palascak, M.B.; Joiner, C.H.; Franco, R.S. Aminophospholipid translocase and phospholipid scramblase activities in sickle erythrocyte subpopulations (2009), Br. J. Haematol., 146, 447-455.
[Coleman 2009] Coleman, J.A.; Kwok, M.C.; Molday, R.S. Localization, purification, and functional reconstitution of the P4-ATPase Atp8a2, a phosphatidylserine flippase in photoreceptor disc membranes (2009), J. Biol. Chem., 284, 32670-32679.
[Krijnen 2010] Krijnen, P.A.; Sipkens, J.A.; Molling, J.W.; Rauwerda, J.A.; Stehouwer, C.D.; Muller, A.; Paulus, W.J.; van Nieuw Amerongen, G.P.; Hack, C.E.; Verhoeven, A.J.; van Hinsbergh, V.W.; Niessen, H.W. Inhibition of Rho-ROCK signaling induces apoptotic and non-apoptotic PS exposure in cardiomyocytes via inhibition of flippase (2010), J. Mol. Cell. Cardiol., 49, 781-790.
[Nilsson 2011] Nilsson, L.; Jonsson, E.; Tuck, S. Caenorhabditis elegans numb inhibits endocytic recycling by binding TAT-1 aminophospholipid translocase (2011), Traffic, 12, 1839-1849.
[Roland 2016a] Roland, B.; Graham, T. Decoding P4-ATPase substrate interactions (2016), Crit. Rev. Biochem. Mol. Biol., 51, 513-527 .
[Takada 2018] Takada, N.; Naito, T.; Inoue, T.; Nakayama, K.; Takatsu, H.; Shin, H.W. Phospholipid-flipping activity of P4-ATPase drives membrane curvature (2018), EMBO J., 37, pii: e97705 .
[Takatsu 2015] Takatsu, H.; Baba, K.; Shima, T.; Umino, H.; Kato, U.; Umeda, M.; Nakayama, K.; Shin, H. ATP9B, a P4-ATPase (a putative aminophospholipid translocase), localizes to the trans-Golgi network in a CDC50 protein-independent (2015), J. Biol. Chem., 286, 38159-38167 .
[Tanaka 2016] Tanaka, Y.; Ono, N.; Shima, T.; Tanaka, G.; Katoh, Y.; Nakayama, K.; Takatsu, H.; Shin, H.W. The phospholipid flippase ATP9A is required for the recycling pathway from the endosomes to the plasma membrane (2016), Mol. Biol. Cell, 27, 3883-3893 .
[Chalat 2017] Chalat, M.; Moleschi, K.; Molday, R.S. C-terminus of the P4-ATPase ATP8A2 functions in protein folding and regulation of phospholipid flippase activity (2017), Mol. Biol. Cell, 28, 452-462 .
[Takatsu 2017] Takatsu, H.; Takayama, M.; Naito, T.; Takada, N.; Tsumagari, K.; Ishihama, Y.; Nakayama, K.; Shin, H.W. Phospholipid flippase ATP11C is endocytosed and downregulated following Ca2+-mediated protein kinase C activation (2017), Nat. Commun., 8, 1423 .
[Botella 2016] Botella, C.; Sautron, E.; Boudiere, L.; Michaud, M.; Dubots, E.; Yamaryo-Botte, Y.; Albrieux, C.; Marechal, E.; Block, M.A.; Jouhet, J. ALA10, a phospholipid flippase, controls FAD2/FAD3 desaturation of phosphatidylcholine in the ER and affects chloroplast lipid composition in Arabidopsis thaliana (2016), Plant Physiol., 170, 1300-1314 .
[Yamagami 2015] Yamagami, K.; Yamamoto, T.; Sakai, S.; Mioka, T.; Sano, T.; Igarashi, Y.; Tanaka, K. Inositol depletion restores vesicle transport in yeast phospholipid flippase mutants (2015), PLoS ONE, 10, e0120108 .
[Roland 2016b] Roland, B.P.; Graham, T.R. Directed evolution of a sphingomyelin flippase reveals mechanism of substrate backbone discrimination by a P4-ATPase (2016), Proc. Natl. Acad. Sci. USA, 113, E4460-E4466 .
[Wang 2018] Wang, J.; Molday, L.L.; Hii, T.; Coleman, J.A.; Wen, T.; Andersen, J.P.; Molday, R.S. Proteomic analysis and functional characterization of P4-ATPase phospholipid flippases from murine tissues (2018), Sci. Rep., 8, 10795 .
[Zachowski 1989] Zachowski, A.; Henry, J.P.; Devaux, P.F. Control of transmembrane lipid asymmetry in chromaffin granules by an ATP-dependent protein (1989), Nature, 340, 75-76 .